QsuR - Corynebacteriaceae
Corynebacteriaceae, RegPrecise 3

Biological process: Aromatic amino acid metabolism
Effector: Shikimate; Quinate
Regulator family: LysR
Regulator type: Transcription factor
Regulation mode: activator
Genomes: Corynebacterium efficiens YS-314 (5 genes); Corynebacterium glutamicum ATCC 13032 (5 genes)
Most common sites: TTTGTACTATAGGTCACA, TGTGACCTATAGTACAAA, TTTGTACTATAGATCACA, TGTGATCTATAGTACAAA

Regulated gene orthologs, most conserved first:
- qsuA (Predicted quinate/shikimate transporter): 2 of 2 genomes (CE0440, cg0501)
- qsuB (4-hydroxyphenylpyruvate dioxygenase (EC 1.13.11.27)): 2 of 2 genomes (CE0441, cg0502)
- qsuC (3-dehydroquinate dehydratase II (EC 4.2.1.10)): 2 of 2 genomes (CE0442, cg0503)
- qsuD (Quinate/shikimate 5-dehydrogenase): 2 of 2 genomes (CE0443, cg0504)
- qsuR (Quinate and shikimate utilization transcriptional regulator QsuR, LysR family): 2 of 2 genomes (CE0439, cg0500)
